Relations of Homo sapiens GUCY2EP in Comparative Toxicogenomics Database, through Pathway Commons

GUCY2EP is affected by aflatoxin B1 [PMID 30157460]; butanal [PMID 26079696]; fipronil [PMID 28991164]; valproic acid [PMID 29154799].